Type: metabolite

Targets:
TAS2R14 [TAS2R14] (agonist; human; PMID 37286811)
TAS2R1 [TAS2R1] (agonist; human; PMID 37286811)
TAS2R46 [TAS2R46] (agonist; human; PMID 37286811)

Ligand: taurolithocholic acid-3-sulphate